Pathway for protein modification by UFM1
Ubiquitin-Fold Modifier 1 Acts as a Positive Regulator of Breast Cancer. Hee Min Yoo, et al. Front Endocrinol (Lausanne). 2015;6:36. PMC4367433, F2

Pathway for protein modification by UFM1. Matured UFM1 generated from its precursor by UFSP2 is activated by UBA5 (E1), transferred to UFC1 (E2), and then conjugated to target substrates by UFL1 (E3) with the aid of UFBP1. This ufmylation pathway can be reversed by USFP2. “S ~” indicates the thioester bond.

Candidate Homo sapiens genes, from OCR of the figure and alias matching: UFM1, UFSP2, UBA5, UFC1, UFL1
